MNXR123418: lipoyl(octanoyl) transferase

Reaction: a [lipoyl-carrier protein]-L-lysine (MNXM146358) + O-(S-octanoylpantetheine-4'-phosphoryl)-L-serine residue (MNXM728539) = H(+) (MNXM1) + a soluble [acyl-carrier protein] (MNXM740695) + a [lipoyl-carrier protein] N6-octanoyl-L-lysine (MNXM8958)
Mass and charge balanced.
EC numbers: 2.3.1.181 (lipoyl(octanoyl) transferase)

The same reaction in each source database:
- MetaCyc RXN0-947: an octanoyl-[acp] + a [lipoyl-carrier protein]-L-lysine => a [lipoyl-carrier protein] N6-octanoyl-L-lysine + a soluble [acyl-carrier protein] + H+
